# N-methyl carbamate ester hydrolase
KEGG reaction R12942

Equation:
N-Methyl carbamate ester + H2O <=> Alcohol + Methylamine + CO2

Compounds:
* H2O (C00001, H2O)
* CO2 (C00011, CO2)
* Alcohol (C00069, HOR)
* Methylamine (C00218, CH5N)
* N-Methyl carbamate ester (C22461, C2H4NO2R)

Enzymes:
* N-methylcarbamate hydrolase (EC 3.5.1.137)

Cross-references:
* RHEA: 74174
